Iron (part 2 of 4)
Homo sapiens, Comparative Toxicogenomics Database, MeSH D007501

- [Particulate Matter results in increased abundance of Iron] which affects the localization of NFE2L2 protein (PMID 26419736)
- [Particulate Matter results in increased abundance of Iron] which results in increased expression of NFE2L2 mRNA (PMID 26419736)
- [Arsenic co-treated with Iron] results in decreased expression of NFIB mRNA (PMID 31739468)
- astragaloside A inhibits the reaction [[Iron-Dextran Complex results in increased abundance of Iron] which results in increased phosphorylation of NFKBIA protein] (PMID 33285147)
- Deferiprone inhibits the reaction [[Iron-Dextran Complex results in increased abundance of Iron] which results in increased phosphorylation of NFKBIA protein] (PMID 33285147)
- [Iron-Dextran Complex results in increased abundance of Iron] which results in increased phosphorylation of NFKBIA protein (PMID 33285147)
- NGB protein results in decreased uptake of Iron (PMID 19154338)
- NQO1 protein results in increased reduction of Iron (PMID 17178108)
- [Particulate Matter results in increased abundance of Iron] which results in increased expression of NQO1 mRNA (PMID 26419736)
- Iron inhibits the reaction [manganese chloride results in decreased activity of P4HTM protein] (PMID 19263519)
- [Acetaminophen co-treated with [ferric nitrate results in increased abundance of Iron]] results in increased cleavage of PARP1 protein (PMID 31678598)
- [Arachidonic Acid co-treated with Iron] results in increased expression of PARP1 protein modified form (PMID 30626086)
- [ferric ammonium citrate results in increased abundance of Iron] which results in decreased expression of PARP1 protein (PMID 34826546)
- PARP1 protein affects the reaction [[ferric ammonium citrate results in increased abundance of Iron] which results in increased expression of SIRT1 protein] (PMID 34826546)
- Plant Extracts inhibits the reaction [[Arachidonic Acid co-treated with Iron] results in increased expression of PARP1 protein modified form] (PMID 30626086)
- Rifampin inhibits the reaction [[Acetaminophen co-treated with [ferric nitrate results in increased abundance of Iron]] results in increased cleavage of PARP1 protein] (PMID 31678598)
- SIRT1 protein affects the reaction [[ferric ammonium citrate results in increased abundance of Iron] which results in decreased expression of PARP1 protein] (PMID 34826546)
- [cobaltous chloride results in decreased abundance of Iron] which results in increased expression of PFKFB4 mRNA (PMID 16025159)
- [Deferoxamine results in decreased abundance of Iron] which results in increased expression of PFKFB4 mRNA (PMID 16025159)
- [Deferoxamine results in decreased abundance of Iron] which results in decreased expression of PMP22 mRNA (PMID 12393473)
- [ferric ammonium citrate results in increased abundance of Iron] which results in increased expression of PMP22 mRNA (PMID 12393473)
- [Hemin results in decreased abundance of Iron] which results in increased expression of PMP22 mRNA (PMID 12393473)
- Butylated Hydroxytoluene inhibits the reaction [[Iron co-treated with Ascorbic Acid] results in decreased expression of PON1 protein] (PMID 16052486)
- [Iron co-treated with Ascorbic Acid] results in decreased activity of PON1 protein (PMID 16052486)
- [Iron co-treated with Ascorbic Acid] results in decreased expression of PON1 protein (PMID 16052486)
- [Iron co-treated with POR protein] results in increased metabolism of Diquat (PMID 21215309)
- [[Iron co-treated with POR protein] results in increased metabolism of Diquat] which results in increased abundance of Hydroxyl Radical (PMID 21215309)
- [Iron co-treated with POR protein] results in increased metabolism of Paraquat (PMID 21215309)
- [[Iron co-treated with POR protein] results in increased metabolism of Paraquat] which results in increased abundance of Hydroxyl Radical (PMID 21215309)
- [Arsenic co-treated with Iron] results in increased expression of PTGS2 mRNA (PMID 31739468)
- [Arsenic co-treated with Iron] results in increased expression of PTHLH mRNA (PMID 31739468)
- [Arsenic co-treated with Iron] results in decreased expression of PXDN mRNA (PMID 31739468)
- astragaloside A inhibits the reaction [[Iron-Dextran Complex results in increased abundance of Iron] which affects the localization of RELA protein] (PMID 33285147)
- Deferiprone inhibits the reaction [[Iron-Dextran Complex results in increased abundance of Iron] which affects the localization of RELA protein] (PMID 33285147)
- [Iron-Dextran Complex results in increased abundance of Iron] which affects the localization of RELA protein (PMID 33285147)
- SB 203580 inhibits the reaction [[Iron-Dextran Complex results in increased abundance of Iron] which affects the localization of RELA protein] (PMID 33285147)
- U 0126 inhibits the reaction [[Iron-Dextran Complex results in increased abundance of Iron] which affects the localization of RELA protein] (PMID 33285147)
- [Deferoxamine affects the abundance of Iron] inhibits the reaction [TNF protein results in increased expression of SELE mRNA] (PMID 12633744)
- [Deferoxamine affects the abundance of Iron] inhibits the reaction [TNF protein results in increased expression of SELE protein] (PMID 12633744)
- [ferric ammonium citrate results in increased abundance of Iron] which results in increased expression of SIRT1 protein (PMID 34826546)
- olaparib promotes the reaction [[ferric ammonium citrate results in increased abundance of Iron] which results in increased expression of SIRT1 protein] (PMID 34826546)
- astragaloside A inhibits the reaction [[Iron-Dextran Complex results in increased abundance of Iron] which results in increased expression of SLC11A2 protein] (PMID 33285147)
- cupric chloride inhibits the reaction [SLC11A2 protein results in increased uptake of Iron] (PMID 12220667)
- Deferiprone inhibits the reaction [[Iron-Dextran Complex results in increased abundance of Iron] which results in increased expression of SLC11A2 protein] (PMID 33285147)
- [Deferoxamine results in decreased abundance of Iron] which results in increased expression of SLC11A2 mRNA (PMID 12393473)
- Dronabinol inhibits the reaction [SLC11A2 protein results in increased uptake of Iron] (PMID 16984886)
- ebselen inhibits the reaction [SLC11A2 protein results in increased uptake of Iron] (PMID 16984886)
- [Iron-Dextran Complex results in increased abundance of Iron] which results in increased expression of SLC11A2 protein (PMID 33285147)
- prolinedithiocarbamate inhibits the reaction [SLC11A2 protein results in increased uptake of Iron] (PMID 16984886)
- SLC11A2 gene SNP affects the abundance of Iron (PMID 25483413)
- SLC11A2 protein alternative form results in increased uptake of Iron (PMID 22666436)
- SLC11A2 protein results in increased uptake of Iron (PMID 12220667, 12388109)
- SLC39A8 protein results in increased import of Iron (PMID 22898811)
- Iron inhibits the reaction [SLC40A1 protein results in increased export of Manganese] (PMID 22178646)
- Cytarabine promotes the reaction [SNCA protein mutant form results in increased susceptibility to Iron] (PMID 14535945)
- Hydroxyurea promotes the reaction [SNCA protein mutant form results in increased susceptibility to Iron] (PMID 14535945)
- SNCA protein mutant form results in increased susceptibility to Iron (PMID 14535945)
- SNCA protein mutant form results in increased susceptibility to [Paraquat co-treated with Iron] (PMID 27324791)
- SOD1 protein inhibits the reaction [Asbestos, Crocidolite results in increased uptake of Iron] (PMID 16272461)
- Iron results in decreased expression of and results in decreased activity of SOD2 protein (PMID 18760346)
- SOD2 protein polymorphism affects the abundance of Iron (PMID 18760346)
- [Deferoxamine affects the abundance of Iron] inhibits the reaction [TNF protein results in increased activity of SP1 protein] (PMID 12633744)
- [Arsenic co-treated with Iron] results in increased expression of SQSTM1 mRNA (PMID 31739468)
- Iron affects the reaction [di-2-pyridylketone-4,4-dimethyl-3-thiosemicarbazone results in increased expression of SQSTM1 protein] (PMID 25301941)
- [Iron co-treated with Deferoxamine] results in increased expression of SQSTM1 protein (PMID 25301941)
- Iron promotes the reaction [Arsenic results in increased phosphorylation of and results in increased activity of SRC protein] (PMID 23100159)
- [Arsenic co-treated with Iron] results in decreased expression of SSR1 mRNA (PMID 31739468)
- STK11 protein affects the reaction [Resveratrol results in decreased susceptibility to [Arachidonic Acid co-treated with Iron]] (PMID 19620254)
- [Aluminum binds to TF protein] which results in decreased uptake of Iron (PMID 8782865)
- ammonium ferric sulfate promotes the reaction [TF protein results in increased uptake of Iron] (PMID 11335103)
- cobaltous chloride inhibits the reaction [TF protein results in increased uptake of Iron] (PMID 11335103)
- cuprous chloride inhibits the reaction [TF protein results in increased uptake of Iron] (PMID 11335103)
- ferric ammonium citrate inhibits the reaction [TF protein results in increased uptake of Iron] (PMID 11335103)
- ferric chloride promotes the reaction [TF protein results in increased uptake of Iron] (PMID 11335103)
- ferrous sulfate promotes the reaction [TF protein results in increased uptake of Iron] (PMID 11335103)
- gallium nitrate promotes the reaction [TF protein results in increased uptake of Iron] (PMID 11335103)
- [Iron binds to TF protein] which binds to TFRC protein (PMID 16564538)
- [Iron binds to TF protein] which results in decreased uptake of Iron (PMID 8782865)
- [TF protein binds to Aluminum] affects the activity of [TF protein binds to Iron] (PMID 2039817)
- TF protein binds to [Aluminum co-treated with Iron] (PMID 11193083)
- [TF protein binds to Aluminum] which results in increased uptake of Iron (PMID 2308257)
- TF protein binds to and affects the transport of Iron (PMID 17327678)
- TF protein binds to Iron (PMID 15214510, 19859668, 2039817)
- [TF protein binds to Iron] which binds to TFRC protein (PMID 19859668)
- TF protein results in increased uptake of Iron (PMID 11335103, 16988841)
- zinc chloride inhibits the reaction [TF protein results in increased uptake of Iron] (PMID 11335103)
- TFR2 protein affects the susceptibility to Iron (PMID 16893896)
- astragaloside A inhibits the reaction [[Iron-Dextran Complex results in increased abundance of Iron] which results in increased expression of TFRC protein] (PMID 33285147)
- Deferiprone inhibits the reaction [[Iron-Dextran Complex results in increased abundance of Iron] which results in increased expression of TFRC protein] (PMID 33285147)
- [Deferoxamine results in decreased abundance of Iron] which results in increased expression of TFRC mRNA (PMID 12393473)
- [ferric ammonium citrate results in decreased abundance of Iron] which results in increased expression of TFRC mRNA (PMID 12393473)
- [Fluvastatin results in decreased expression of TFRC protein] which results in decreased uptake of Iron (PMID 24964743)
- [GGTI 298 results in decreased expression of TFRC protein] which results in decreased uptake of Iron (PMID 24964743)
- [Hemin results in decreased abundance of Iron] which results in increased expression of TFRC mRNA (PMID 12393473)
- [Iron-Dextran Complex results in increased abundance of Iron] which results in increased expression of TFRC protein (PMID 33285147)
- TFRC protein results in increased uptake of Iron (PMID 17101452, 34648132)
- [TFRC protein results in increased uptake of Iron] which results in increased abundance of Lipid Peroxides (PMID 34648132)
- [Arsenic co-treated with Iron] results in increased expression of TGFBR1 mRNA (PMID 31739468)
- TMPRSS6 gene SNP affects the abundance of Iron (PMID 19820698, 19820699)
- [Cytarabine co-treated with [ferric ammonium citrate results in increased abundance of Iron]] results in increased expression of TNF mRNA (PMID 39613235)
- [Deferoxamine affects the abundance of Iron] inhibits the reaction [TNF protein results in increased expression of VCAM1 mRNA] (PMID 12633744)
- [Deferoxamine affects the abundance of Iron] inhibits the reaction [TNF protein results in increased expression of VCAM1 protein] (PMID 12633744)
- [ferric ammonium citrate results in increased abundance of Iron] which results in increased expression of TNF mRNA (PMID 39613235)
- [Arsenic co-treated with Iron] results in increased expression of TNFRSF10B mRNA (PMID 31739468)
- [Cytarabine co-treated with [[ferric ammonium citrate results in increased abundance of Iron] co-treated with [Fatty Acids, Omega-3 results in increased abundance of [Eicosapentaenoic Acid co-treated with Docosahexaenoic Acids]]]] results in increased expression of TP53 mRNA (PMID 39613235)
- [Cytarabine co-treated with [ferric ammonium citrate results in increased abundance of Iron]] results in increased expression of TP53 mRNA (PMID 39613235)
- [[ferric ammonium citrate results in increased abundance of Iron] co-treated with [Fatty Acids, Omega-3 results in increased abundance of [Eicosapentaenoic Acid co-treated with Docosahexaenoic Acids]]] results in increased expression of TP53 mRNA (PMID 39613235)
- [3-aminopyridine-2-carboxaldehyde thiosemicarbazone binds to Iron] which results in increased oxidation of TXN2 protein (PMID 21195754)

Effects on cell and tissue processes:
- AICA ribonucleotide inhibits the reaction [[Arachidonic Acid co-treated with Iron] results in increased apoptotic process], in Hep G2 Cells (PMID 27916511)
- [Arachidonic Acid co-treated with Iron] results in increased apoptotic process, in Hep G2 Cells (PMID 27916511)
- astragaloside A inhibits the reaction [[Iron-Dextran Complex results in increased abundance of Iron] which results in increased apoptotic process], in Retinal Pigment Epithelium, Cell Line (PMID 33285147)
- BECN1 protein affects the reaction [[Hydrogen Peroxide co-treated with [ferric ammonium citrate results in increased abundance of Iron]] results in increased apoptotic process], in Endometrium, Stromal Cells, Cells, Cultured (PMID 34826546)
- Benzo(a)pyrene promotes the reaction [[ferrous sulfate analog results in increased abundance of Iron] inhibits the reaction [Calcimycin results in increased apoptotic process]], in Bronchi, Epithelial Cells, Cell Line (PMID 26419736)
- Deferiprone inhibits the reaction [[ferrous sulfate analog results in increased abundance of Iron] inhibits the reaction [Calcimycin results in increased apoptotic process]], in Bronchi, Epithelial Cells, Cell Line (PMID 26419736)
- Deferiprone inhibits the reaction [[Iron-Dextran Complex results in increased abundance of Iron] which results in increased apoptotic process], in Retinal Pigment Epithelium, Cell Line (PMID 33285147)
- Deferiprone inhibits the reaction [[Particulate Matter results in increased abundance of Iron] inhibits the reaction [Calcimycin results in increased apoptotic process]], in Bronchi, Epithelial Cells, Cell Line (PMID 26419736)
- Drugs, Chinese Herbal inhibits the reaction [[Arachidonic Acid co-treated with Iron] results in increased apoptotic process], in Hep G2 Cells (PMID 27916511)
- [[[Fatty Acids, Omega-3 results in increased abundance of [Eicosapentaenoic Acid co-treated with Docosahexaenoic Acids]] co-treated with [ferric ammonium citrate results in increased abundance of Iron]] co-treated with Cytarabine] results in increased apoptotic process, in B-Lymphocytes, Cell Line, Tumor (PMID 39613235)
- [[Fatty Acids, Omega-3 results in increased abundance of [Eicosapentaenoic Acid co-treated with Docosahexaenoic Acids]] co-treated with [ferric ammonium citrate results in increased abundance of Iron]] results in increased apoptotic process, in B-Lymphocytes, Cell Line, Tumor (PMID 39613235)
- [[ferric ammonium citrate results in increased abundance of Iron] which co-treated with Cytarabine] results in increased apoptotic process, in B-Lymphocytes, Cell Line, Tumor (PMID 39613235)
- [ferric ammonium citrate results in increased abundance of Iron] which results in increased apoptotic process, in B-Lymphocytes, Cell Line, Tumor (PMID 39613235)
- [ferrous sulfate analog results in increased abundance of Iron] inhibits the reaction [Calcimycin results in increased apoptotic process], in Bronchi, Epithelial Cells, Cell Line (PMID 26419736)
- [ferrous sulfate analog results in increased abundance of Iron] promotes the reaction [Benzo(a)pyrene inhibits the reaction [Calcimycin results in increased apoptotic process]], in Bronchi, Epithelial Cells, Cell Line (PMID 26419736)
- [Hydrogen Peroxide co-treated with [ferric ammonium citrate results in increased abundance of Iron]] results in increased apoptotic process, in Endometrium, Stromal Cells, Cells, Cultured (PMID 34826546)
- Iron deficiency results in increased apoptotic process, in Colon, Cell Line, Tumor, Caco-2 Cells (PMID 19515424)
- [Iron-Dextran Complex results in increased abundance of Iron] which results in increased apoptotic process, in Retinal Pigment Epithelium, Cell Line (PMID 33285147)
- Iron promotes the reaction [3-Hydroxyanthranilic Acid results in increased apoptotic process], in U937 Cells (PMID 11392499)
- [Particulate Matter results in increased abundance of Iron] inhibits the reaction [Calcimycin results in increased apoptotic process], in Bronchi, Epithelial Cells, Cell Line (PMID 26419736)
- Plant Extracts inhibits the reaction [[Arachidonic Acid co-treated with Iron] results in increased apoptotic process], in Hep G2 Cells (PMID 27916511)
- [ferric ammonium citrate results in increased abundance of Iron] which results in increased autophagy, in Endometrium, Stromal Cells, Cells, Cultured (PMID 34826546)
- [Arachidonic Acid co-treated with Iron] results in increased cell death, in Hep G2 Cells (PMID 27916511)
- Chlorogenic Acid inhibits the reaction [[Arachidonic Acid co-treated with Iron] results in increased cell death], in Hep G2 Cells (PMID 27916511)
- Deferoxamine inhibits the reaction [Iron results in increased cell death], in Cell Line, Tumor (PMID 12401952)
- dorsomorphin inhibits the reaction [Drugs, Chinese Herbal inhibits the reaction [[Arachidonic Acid co-treated with Iron] results in increased cell death]], in Hep G2 Cells (PMID 27916511)
- dorsomorphin inhibits the reaction [Plant Extracts inhibits the reaction [[Arachidonic Acid co-treated with Iron] results in increased cell death]], in Hep G2 Cells (PMID 27916511)
- Drugs, Chinese Herbal inhibits the reaction [[Arachidonic Acid co-treated with Iron] results in increased cell death], in Hep G2 Cells (PMID 27916511)
- Iron inhibits the reaction [di-2-pyridylketone-4,4-dimethyl-3-thiosemicarbazone results in increased cell death], in MCF-7 Cells (PMID 25130544)
- Iron results in increased cell death, in T-Lymphocytes, Cell Line, Tumor (PMID 19258503)
- Iron results in increased cell death, in Cell Line, Tumor (PMID 12401952)
- Iron results in increased cell death, in Ovary, Cell Line, Tumor (PMID 26378417)
- Iron results in increased cell death, in Neurons, Cell Line, Tumor (PMID 26378417)
- Plant Extracts inhibits the reaction [[Arachidonic Acid co-treated with Iron] results in increased cell death], in Hep G2 Cells (PMID 27916511)
- [Arachidonic Acid co-treated with Iron] results in decreased cell population proliferation, in Hep G2 Cells (PMID 27916511)
- BECN1 protein affects the reaction [[ferric ammonium citrate results in increased abundance of Iron] which results in decreased cell population proliferation], in Endometrium, Stromal Cells, Cells, Cultured (PMID 34826546)
- Buthionine Sulfoximine promotes the reaction [[Iron co-treated with di-2-pyridylketone-4,4-dimethyl-3-thiosemicarbazone] affects cell population proliferation], in Brain, Cell Line, Tumor (PMID 21750178)
- Chloroquine promotes the reaction [Hydrogen Peroxide promotes the reaction [[ferric ammonium citrate results in increased abundance of Iron] which results in decreased cell population proliferation]], in Endometrium, Stromal Cells, Cells, Cultured (PMID 34826546)
- Drugs, Chinese Herbal inhibits the reaction [[Arachidonic Acid co-treated with Iron] results in decreased cell population proliferation], in Hep G2 Cells (PMID 27916511)
- [ferric ammonium citrate results in increased abundance of Iron] which results in decreased cell population proliferation, in Endometrium, Stromal Cells, Cells, Cultured (PMID 34826546)
- Hydrogen Peroxide promotes the reaction [[ferric ammonium citrate results in increased abundance of Iron] which results in decreased cell population proliferation], in Endometrium, Stromal Cells, Cells, Cultured (PMID 34826546)
- [Iron co-treated with di-2-pyridylketone-4,4-dimethyl-3-thiosemicarbazone] affects cell population proliferation, in Brain, Cell Line, Tumor (PMID 21750178)
- Iron deficiency results in decreased cell population proliferation, in Colon, Cell Line, Tumor, Caco-2 Cells (PMID 19515424)
- Iron inhibits the reaction [3-aminopyridine-2-carboxaldehyde thiosemicarbazone results in decreased cell population proliferation], in HL-60 Cells (PMID 25130544)
- Iron inhibits the reaction [di-2-pyridylketone-4,4-dimethyl-3-thiosemicarbazone results in decreased cell population proliferation], in HL-60 Cells (PMID 25130544)
- Iron results in decreased cell population proliferation, in MCF-7 Cells (PMID 24211270)
- MAP1LC3B protein affects the reaction [[ferric ammonium citrate results in increased abundance of Iron] which results in decreased cell population proliferation], in Endometrium, Stromal Cells, Cells, Cultured (PMID 34826546)
- PARP1 protein affects the reaction [[ferric ammonium citrate results in increased abundance of Iron] which results in decreased cell population proliferation], in Endometrium, Stromal Cells, Cells, Cultured (PMID 34826546)
- Plant Extracts inhibits the reaction [[Arachidonic Acid co-treated with Iron] results in decreased cell population proliferation], in Hep G2 Cells (PMID 27916511)
- [1-Methyl-4-phenylpyridinium results in decreased cellular iron ion homeostasis] which results in increased abundance of Iron, in Neural Stem Cells, Cell Line, Tumor (PMID 25968939)
- [1-nitropyrene affects cellular iron ion homeostasis] which results in increased abundance of Iron, in Trophoblasts, Cell Line, Transformed (PMID 37993079)
- [1-nitropyrene affects cellular iron ion homeostasis] which results in increased abundance of Iron, in Placenta, Cell Line, Tumor (PMID 37993079)
- [25-hydroxycholesterol affects cellular iron ion homeostasis] which results in increased abundance of Iron, in Trophoblasts, Cell Line, Transformed, Intracellular Space (PMID 39197811)
- 3-methyladenine inhibits the reaction [[beta-lapachone affects cellular iron ion homeostasis] which results in increased abundance of Iron], in Colon, Cell Line, Tumor (PMID 38218311)
- 4-phenylbutyric acid inhibits the reaction [[Particulate Matter affects cellular iron ion homeostasis] which results in increased abundance of Iron], in Neurons, Cell Line, Tumor, Intracellular Space (PMID 36700298)
- [AADAC protein affects cellular iron ion homeostasis] which results in decreased abundance of Iron, in Liver, Cell Line, Tumor, Intracellular Space (PMID 39367970)
- AADAC protein inhibits the reaction [[Carbon Tetrachloride affects cellular iron ion homeostasis] which results in increased abundance of Iron], in Liver, Cell Line, Tumor (PMID 39367970)
- [AADAC protein mutant form affects cellular iron ion homeostasis] which results in increased abundance of Iron, in Liver, Cell Line, Tumor, Intracellular Space (PMID 39367970)
- [[AADAC protein results in increased activity of CP protein] which affects cellular iron ion homeostasis] which results in decreased abundance of Iron, in Liver, Cell Line, Tumor, Intracellular Space (PMID 39367970)
- AEBP1 protein inhibits the reaction [[arenobufagin affects cellular iron ion homeostasis] which results in increased abundance of Iron], in Neuroglia, Cell Line, Tumor (PMID 39617010)
- AEBP1 protein inhibits the reaction [[MIR149 mRNA affects cellular iron ion homeostasis] which results in increased abundance of Iron], in Neuroglia, Cell Line, Tumor (PMID 39617010)
- AEBP1 protein inhibits the reaction [MIR149 mRNA promotes the reaction [[arenobufagin affects cellular iron ion homeostasis] which results in increased abundance of Iron]], in Neuroglia, Cell Line, Tumor (PMID 39617010)
- [[Antimony Potassium Tartrate results in increased abundance of Antimony] which affects cellular iron ion homeostasis] which results in increased abundance of Iron, in PC12 Cells (PMID 39954839)
- [arenobufagin affects cellular iron ion homeostasis] which results in increased abundance of Iron, in Neuroglia, Cell Line, Tumor (PMID 39617010)
- [arsenic disulfide affects cellular iron ion homeostasis] which results in increased abundance of Iron, in Lung, Cell Line, Tumor, Intracellular Space (PMID 36321791)
- astaxanthine inhibits the reaction [[erastin affects cellular iron ion homeostasis] which results in increased abundance of Iron], in Lens, Crystalline, Epithelial Cells, Cell Line (PMID 37648051)
- astaxanthine inhibits the reaction [[erastin affects cellular iron ion homeostasis] which results in increased abundance of Iron], in Lens, Crystalline, Epithelial Cells, Cell Line, Mitochondria (PMID 37648051)
- BECN1 protein affects the reaction [[[Antimony Potassium Tartrate results in increased abundance of Antimony] which affects cellular iron ion homeostasis] which results in increased abundance of Iron], in PC12 Cells (PMID 39954839)
- benzyloxycarbonylvalyl-alanyl-aspartyl fluoromethyl ketone inhibits the reaction [[25-hydroxycholesterol affects cellular iron ion homeostasis] which results in increased abundance of Iron], in Trophoblasts, Cell Line, Transformed, Intracellular Space (PMID 39197811)
- [beryllium sulfate affects cellular iron ion homeostasis] which results in increased abundance of Iron, in Bronchi, Epithelial Cells, Cell Line, Transformed (PMID 36843388)
- [[beryllium sulfate affects cellular iron ion homeostasis] which results in increased abundance of Iron] which results in increased ferroptosis, in Bronchi, Epithelial Cells, Cell Line, Transformed (PMID 36843388)
- [beta-lapachone affects cellular iron ion homeostasis] which results in increased abundance of Iron, in Colon, Cell Line, Tumor (PMID 38218311)
- [Cadmium Chloride affects cellular iron ion homeostasis] which results in increased abundance of Iron, in Erythrocytes (PMID 37336463)
- [Carbon Tetrachloride affects cellular iron ion homeostasis] which results in increased abundance of Iron, in Liver, Cell Line, Tumor (PMID 39367970)
- Chloroquine inhibits the reaction [[Particulate Matter affects cellular iron ion homeostasis] which results in increased abundance of Iron], in Neurons, Cell Line, Tumor, Intracellular Space (PMID 36700298)
- [Cisplatin affects cellular iron ion homeostasis] which results in increased abundance of Iron, in Kidney Tubules, Proximal, Epithelial Cells, Cell Line, Transformed (PMID 34785303)
- [Cisplatin affects cellular iron ion homeostasis] which results in increased abundance of Iron, in Colon, Cell Line, Tumor, Intracellular Space (PMID 39053794)
- [cobaltous chloride results in decreased abundance of Oxygen] inhibits the reaction [[erastin affects cellular iron ion homeostasis] which results in increased abundance of Iron], in Cervix Uteri, Cell Line, Tumor (PMID 38727079)
- [cobaltous chloride results in decreased abundance of Oxygen] inhibits the reaction [[erastin affects cellular iron ion homeostasis] which results in increased abundance of Iron], in HeLa Cells (PMID 38727079)
- Curcumin inhibits the reaction [[Firemaster BP-6 affects cellular iron ion homeostasis] which results in increased abundance of Iron], in Liver, Cell Line, Transformed (PMID 39934342)
- CYP1B1 protein promotes the reaction [[1-nitropyrene affects cellular iron ion homeostasis] which results in increased abundance of Iron], in Trophoblasts, Cell Line, Transformed (PMID 37993079)
- CYP1B1 protein promotes the reaction [[1-nitropyrene affects cellular iron ion homeostasis] which results in increased abundance of Iron], in Placenta, Cell Line, Tumor (PMID 37993079)
- [Deferoxamine affects cellular iron ion homeostasis] which results in increased abundance of Iron, in Neurons, Cell Line, Tumor, Intracellular Space (PMID 37606557)
- Deferoxamine inhibits the reaction [[[Antimony Potassium Tartrate results in increased abundance of Antimony] which affects cellular iron ion homeostasis] which results in increased abundance of Iron], in PC12 Cells (PMID 39954839)
- Deferoxamine inhibits the reaction [[beryllium sulfate affects cellular iron ion homeostasis] which results in increased abundance of Iron], in Bronchi, Epithelial Cells, Cell Line, Transformed (PMID 36843388)
- Deferoxamine inhibits the reaction [[beta-lapachone affects cellular iron ion homeostasis] which results in increased abundance of Iron], in Colon, Cell Line, Tumor (PMID 38218311)
- Deferoxamine inhibits the reaction [[Firemaster BP-6 affects cellular iron ion homeostasis] which results in increased abundance of Iron], in Liver, Cell Line, Transformed (PMID 39934342)
